Organism: Mus musculus
Source: iPTMnet
Note: the organism is that of the substrates

Substrates (phosphorylation sites) (8):
- Cd244a (CD244 molecule A): Y325 (UniProt); Y369 (UniProt); PMID 15169881
- Cdk5 (cyclin dependent kinase 5): Y15 (UniProt); PMID 10896159
- Ctnnb1 (catenin beta 1): Y142 (UniProt); PMID 12640114
- Mapt (microtubule-associated protein tau): Y18 (UniProt); PMID 14999081
- Pag1 (phosphoprotein associated with glycosphingolipid microdomains 1): Y314 (UniProt); PMID 12218089
- Ptk2b (PTK2 protein tyrosine kinase 2 beta): Y580 (UniProt); PMID 11420674
- Skap2 (src family associated phosphoprotein 2): Y260 (UniProt); PMID 11063873
- Txk (TXK tyrosine kinase): Y420 (UniProt); PMID 11353545

Enzyme: FYN
